RHEA:15677: 5-aminopentanamidase

Enzyme classification: EC 3.5.1.30, 5-aminopentanamidase
Equation: 5-aminopentanamide + H2O = 5-aminopentanoate + NH4(+)
Left side:
- 5-aminopentanamide [5-ammoniopentanamide]: CHEBI:58382; formula C5H13N2O, charge 1; SMILES NC(=O)CCCC[NH3+]
- H2O [water]: CHEBI:15377; formula H2O, charge 0; SMILES O
Right side:
- 5-aminopentanoate [5-aminopentanoic acid zwitterion]: CHEBI:356010; formula C5H11NO2, charge 0; SMILES [NH3+]CCCCC(=O)[O-]
- NH4(+) [ammonium]: CHEBI:28938; formula H4N, charge 1; SMILES [NH4+]
Reaction SMILES (left to right): NC(=O)CCCC[NH3+].[H]O[H]>>[NH3+]CCCCC(=O)[O-].[H][N+]([H])([H])[H]
Status: approved, chemically balanced.
Gene Ontology function: GO:0047588 5-aminopentanamidase activity
Cross-references: MetaCyc 5-AMINOPENTANAMIDASE-RXN; KEGG R02273

Enzymes curated in Swiss-Prot (2 proteins, 2 organisms):
- Pseudomonas putida (strain ATCC 47054 / DSM 6125 / CFBP 8728 / NCIMB 11950 / KT2440): davA, 5-aminopentanamidase (Q88QV2; physiological direction left-to-right; experimental; PMID:25012259)
- Pseudomonas protegens (strain DSM 19095 / LMG 27888 / CFBP 6595 / CHA0): 5-aminopentanamidase (P55176; physiological direction left-to-right; by similarity)

Literature: PMID:5432799, PMID:5772467
